Curated chemical-gene interactions, Comparative Toxicogenomics Database
Organism: Rattus norvegicus

Effects on cell and tissue processes:
- [paclobutrazol affects benzoate metabolic process] which results in increased abundance of the compound, in Urine (PMID 35298131)
- the compound affects cellular respiration, in Testis, Mitochondria (PMID 33140513)
- [acetosulfame affects metabolic process] which results in increased abundance of the compound, in Feces (PMID 35588986)
- [triphenylphosphinesilver binds to the compound] which results in increased phosphatidylserine exposure on apoptotic cell surface, in Muscle, Smooth, Cell Line, Tumor (PMID 22552402)
- [triphenylphosphinesilver binds to the compound] which results in increased positive regulation of apoptotic DNA fragmentation, in Muscle, Smooth, Cell Line, Tumor (PMID 22552402)
- [triphenylphosphinesilver binds to the compound] which results in decreased positive regulation of cell population proliferation, in Muscle, Smooth, Cell Line, Tumor (PMID 22552402)

Compound: 4-hydroxybenzoic acid (MeSH C038193)
